Drug: Butalbital, acetaminophen and caffeine
KEGG drug D11850

Properties:
- Component: Butalbital, Acetaminophen, Caffeine

Efficacy:
- Analgesic

Products:
- BUTAL/APAP/CAFF (Direct_Rx), BUTAL/APAP/CAFFEINE (Direct_Rx), BUTALBITAL, ACETAMINOPHEN AND CAFFEINE (A-S Medication Solutions), BUTALBITAL, ACETAMINOPHEN AND CAFFEINE (Advanced Rx of Tennessee), BUTALBITAL, ACETAMINOPHEN AND CAFFEINE (American Health Packaging), BUTALBITAL, ACETAMINOPHEN AND CAFFEINE (Aurolife Pharma), BUTALBITAL, ACETAMINOPHEN AND CAFFEINE (Bryant Ranch Prepack), BUTALBITAL, ACETAMINOPHEN AND CAFFEINE (Bryant Ranch Prepack), BUTALBITAL, ACETAMINOPHEN AND CAFFEINE (Bryant Ranch Prepack), BUTALBITAL, ACETAMINOPHEN AND CAFFEINE (Bryant Ranch Prepack), BUTALBITAL, ACETAMINOPHEN AND CAFFEINE (Bryant Ranch Prepack), BUTALBITAL, ACETAMINOPHEN AND CAFFEINE (Bryant Ranch Prepack), BUTALBITAL, ACETAMINOPHEN AND CAFFEINE (Bryant Ranch Prepack), BUTALBITAL, ACETAMINOPHEN AND CAFFEINE (Bryant Ranch Prepack), BUTALBITAL, ACETAMINOPHEN AND CAFFEINE (Bryant Ranch Prepack), BUTALBITAL, ACETAMINOPHEN AND CAFFEINE (Chartwell RX), BUTALBITAL, ACETAMINOPHEN AND CAFFEINE (Dr. Reddy's Labratories), BUTALBITAL, ACETAMINOPHEN AND CAFFEINE (Genus Lifesciences), BUTALBITAL, ACETAMINOPHEN AND CAFFEINE (Golden State Medical Supply), BUTALBITAL, ACETAMINOPHEN AND CAFFEINE (Granules Pharmaceuticals), BUTALBITAL, ACETAMINOPHEN AND CAFFEINE (Granules Pharmaceuticals), BUTALBITAL, ACETAMINOPHEN AND CAFFEINE (KVK-Tech), BUTALBITAL, ACETAMINOPHEN AND CAFFEINE (Lannett Company), BUTALBITAL, ACETAMINOPHEN AND CAFFEINE (Mayne Pharma), BUTALBITAL, ACETAMINOPHEN AND CAFFEINE (Mikart), BUTALBITAL, ACETAMINOPHEN AND CAFFEINE (Preferred Pharmaceuticals), BUTALBITAL, ACETAMINOPHEN AND CAFFEINE (Proficient Rx LP), BUTALBITAL, ACETAMINOPHEN AND CAFFEINE (Proficient Rx LP), BUTALBITAL, ACETAMINOPHEN AND CAFFEINE (QUAGEN PHARMACEUTICALS LLC), BUTALBITAL, ACETAMINOPHEN AND CAFFEINE (QUAGEN PHARMACEUTICALS LLC), BUTALBITAL, ACETAMINOPHEN AND CAFFEINE (QUAGEN PHARMACEUTICALS LLC), BUTALBITAL, ACETAMINOPHEN AND CAFFEINE (REMEDYREPACK), BUTALBITAL, ACETAMINOPHEN AND CAFFEINE (SOLCO HEALTHCARE US), BUTALBITAL, ACETAMINOPHEN AND CAFFEINE (ST. MARY'S MEDICAL PARK PHARMACY), BUTALBITAL, ACETAMINOPHEN AND CAFFEINE (SUNRISE PHARMACEUTICAL), BUTALBITAL, ACETAMINOPHEN AND CAFFEINE (Seton Pharmaceuticals LLC), BUTALBITAL, ACETAMINOPHEN AND CAFFEINE (Strides Pharma Science Limited), BUTALBITAL, ACETAMINOPHEN AND CAFFEINE (Taro Pharmaceuticals U.S.A.), BUTALBITAL, ACETAMINOPHEN, AND CAFFEINE (Actavis Pharma), BUTALBITAL, ACETAMINOPHEN, AND CAFFEINE (Actavis Pharma), BUTALBITAL, ACETAMINOPHEN, AND CAFFEINE (AvKARE), BUTALBITAL, ACETAMINOPHEN, AND CAFFEINE (Bryant Ranch Prepack), BUTALBITAL, ACETAMINOPHEN, AND CAFFEINE (Cardinal Health 107), BUTALBITAL, ACETAMINOPHEN, AND CAFFEINE (LGM PHARMA SOLUTIONS), BUTALBITAL, ACETAMINOPHEN, AND CAFFEINE (Lannett Company), BUTALBITAL, ACETAMINOPHEN, AND CAFFEINE (Lannett Company), BUTALBITAL, ACETAMINOPHEN, AND CAFFEINE (Major Pharmaceuticals), BUTALBITAL, ACETAMINOPHEN, AND CAFFEINE (NORTHSTAR RX LLC), BUTALBITAL, ACETAMINOPHEN, AND CAFFEINE (NuCare Pharmaceuticals), BUTALBITAL, ACETAMINOPHEN, AND CAFFEINE (Proficient Rx LP), BUTALBITAL, ACETAMINOPHEN, AND CAFFEINE (REMEDYREPACK), BUTALBITAL, ACETAMINOPHEN, CAFFEINE (A-S Medication Solutions), BUTALBITAL, ACETAMINOPHEN, CAFFEINE (Asclemed USA), BUTALBITAL, ACETAMINOPHEN, CAFFEINE (AvPAK), BUTALBITAL, ACETAMINOPHEN, CAFFEINE (Bryant Ranch Prepack), BUTALBITAL, ACETAMINOPHEN, CAFFEINE (Bryant Ranch Prepack), BUTALBITAL, ACETAMINOPHEN, CAFFEINE (Preferred Pharmaceuticals), BUTALBITAL, ACETAMINOPHEN, CAFFEINE (Proficient Rx LP), BUTALBITAL, ACETAMINOPHEN, CAFFEINE (Proficient Rx LP), BUTALBITAL, ACETAMINOPHEN, CAFFEINE (REMEDYREPACK), BUTALBITAL, ACETAMINOPHEN, CAFFEINE (Westminster Pharmaceuticals), BUTALBITAL/ACETAMINOPHEN/CAFFEINE (Advanced Rx Pharmacy of Tennessee), FIORICET (Actavis Pharma)

Classification:
- USP drug classification > Analgesics > Analgesics Combinations > Acetaminophen/ Butalbital/ Caffeine

Comment:
- Product: D11850<US>

Cross-references:
- CAS: 122018-95-5
- PubChem: 433774525
